Compound: 1,4-Dimethylphenanthrene
KEGG compound C19407

Properties
Formula: C16H14
Exact mass: 206.1096
Mol weight: 206.28

Cross-references
CAS: 22349-59-3
PubChem: 124490079
ChEBI: 82455
